Heterogeneity of neutrophils in cancer: one size does not fit all
Heterogeneity of neutrophils in cancer: one size does not fit all. Song Chen, et al. Cancer Biol Med. 2022 Dec 15;19(12):1629-1648. PMC9755961, F3

Neutrophils have direct and indirect antitumor effects. (A) Neutrophils directly kill tumor cells through the production of H2O2, in a process involving TRPM2, an H2O2-dependent channel, thus causing lethal influx of Ca2+ into breast cancer cells. In Lewis lung carcinoma and fibrosarcoma transplantation mouse models, tumor-derived TNFα induces MET expression on neutrophils, which then interact with HGF and promote the production and release of NO by neutrophils, thus killing tumor cells. In cytotoxic assays of neutrophils against the Jurkat human T cell leukemic cell line, neutrophils express TRAIL on the cell surfaces and release it into the culture medium, thus increasing leukemia cell apoptosis. Arg1 derived from activated neutrophils or dead cells has been shown to induce apoptosis of the HeLa human cervical epithelial carcinoma cell line as well as the SF268 human glioblastoma cell line through activation of the ER stress pathway. Neutrophils kill cancer cells and attenuate tumorigenesis through releasing catalytically active NE, which proteolytically liberates the CD95 death domain (DD) and leads to breast cancer cell apoptosis. (B) In 3-methylcholathrene (3-MCA)-induced sarcomagenesis, neutrophils increase the production and release of IL-12 in macrophages, thereby promoting the polarization and IFN-γ production in a subset of CD4-CD8-TCRβ+ unconventional T cells and exerting an anti-tumor response. Cross-talk between N1 TANs and activated CD4+ and CD8+ T cells induces the expression of costimulatory molecules such as CD54, CD86, OX40 L, and 4-1BBL on the neutrophil surface, which in turn promote T cell activation and INF-γ production. (C) Neutrophils directly kill breast cancer target cells via Fc-mediated destruction of the cancer cell plasma membrane (trogoptosis). Destruction of antibody-opsonized cancer cells mediated by neutrophils is enhanced by blocking the CD47-SIRPα do not-eat-me checkpoint.

Candidate Homo sapiens genes, from OCR of the figure and alias matching: TRPM2, HGF, CD86, CD4, ARG1, SIRPA, CD47
